Inner membrane protein YdcO (ydcO, b1433, UniProt P76103)

Organism: Escherichia coli K-12 MG1655
General function: benzoate transporter activity

Gene Ontology:
Function: benzoate transporter activity; integral component of membrane; plasma membrane